EZR
Organism: Homo sapiens

Complexes listed under this subunit:
1. ERBB2, EZR, CD44 [Cellinker]
2. pL1:Ezrin: EZR, L1CAM [CellPhoneDB]
3. FES x2, EZR x2 [PDB; PDB:7t1l, PDB:7t1k]
4. EZR x2 [PDB; PDB:4rm8, PDB:4rma, PDB:1ni2]
5. CLIC5A-EZR-PODXL complex: PODXL, EZR, CLIC5 [CORUM; PMID 20335315]
6. PDZK1-NHERF1-EZR complex: NHERF1, EZR, PDZK1 [CORUM; PMID 20237154]
7. SCHIP1-EZR-NHERF2 complex: EZR, NHERF2, Q9P0W5 [CORUM; PMID 25807495]
8. NHERF1-NPT2A-EZR complex: NHERF1, EZR, SLC34A1 [CORUM; PMID 22628548]
9. C-CFTR-NHERF-ezrin complex: NHERF1, CFTR, EZR [CORUM, Compleat; PMID 16129695]